Ortholog: alpha,alpha-trehalose phosphorylase
KEGG ortholog K05342
Symbol: treP
EC: 2.4.1.64

Reactions catalysed:
alpha,alpha-Trehalose + Orthophosphate <=> D-Glucose + beta-D-Glucose 1-phosphate (R02727)

Pathways:
Starch and sucrose metabolism (map00500)
Metabolic pathways (map01100)
Biosynthesis of secondary metabolites (map01110)

Functional classification:
Enzymes > 2. Transferases > 2.4  Glycosyltransferases > 2.4.1  Hexosyltransferases > 2.4.1.64  alpha,alpha-trehalose phosphorylase

Cross-references:
COG: COG1554
GO: 0047656
CAZy: GH65

References:
Van der Borght J et al. Enzymatic properties and substrate specificity of the trehalose phosphorylase from Caldanaerobacter subterraneus. Appl Environ Microbiol 77:6939-44 (2011) PMID:21803886
